Module M54: lipid transport
Bacillus subtilis subsp. subtilis str. 168, Abasy Atlas

Enriched processes: lipid transport (GO:0006869, q = 2.9e-02); response to antibiotic (GO:0046677, q = 2.0e-03)
Method: natural decomposition of the regulatory network into locally independent modules

Genes:
- yheH: multidrug resistance ABC transporter ATP-binding/permease protein YheH
- yheI: multidrug resistance ABC transporter ATP-binding/permease protein YheI
- yheJ: hypothetical protein
